Mapkapk3: innate immunity interactions
Curated in InnateDB. Organism: Mus musculus.

Stat4 interacts with Mapkapk3 (transcriptional regulation; Mapkapk3 dna). chromatin immunoprecipitation array, CD4-positive helper T cell, PMID 19710469